Automatic matches of the figure's words to Homo sapiens gene names (unchecked): IFNG, IRF1, IL1B, TNF, IRF7, STAT3, NFKBIA, STAT1, CDKN2A, MYC, IRF8, STAT6, IRF9, STAT2, IGLC1, NPM1, IDO1, POSTN, CD44

Caption: Ingenuity pathway analysis of several candidate genes with oncogenic and tumor suppressing properties downstream of IFNγ signaling. Prediction legend below shows relations of genes.
Paper: Investigating genetic drivers of dermatomyositis pathogenesis using meta-analysis. Jihad Aljabban, et al. Heliyon. 2020 Sep;6(9):e04866. PMC7522761, F5
Pathway figure: Ingenuity pathway analysis of several candidate genes with oncogenic and tumor suppressing properties downstream of IFNG signaling
